Caption: General degradation pathway of the pectin backbones of polygalacturonan (PGA) and rhamnogalacturonan-I (RG-I) by bacterial enzymes to obtain monomers for metabolic processes. The PGA backbone is targeted at the 1–4 α-linkage between galacturonic acids (GalA) by pectate lyases and pectin lyases, which cleave the backbone until single and small polysaccharides remain. The reaction will leave a saturated and unsaturated GalA. The small polysaccharides containing terminal GalA are imported into the bacterium and then targeted by either UGL, URH or galacturonases to leave a saturated GalA and unsaturated GalA. The RG-I backbone is degraded in a similar fashion by RG lyases, leaving a saturated rhamnose (Rha) and a polysaccharide containing an unsaturated terminal GalA. The short-chain polysaccharides follow the same process as PGA polysaccharides, and once inside the cell are cleaved by URH, leaving a rhamnose and unsaturated GalA. In both instances the unsaturated GalA may spontaneously open to 4-­deoxy-l-threo-5-hexosulose-uronate. R– indicates polysaccharide side chains linked to both backbones. The backbones are also decorated with acetyl esters (ActEst) and methyl esters (MetEst).
Paper: Structural analysis of Clostridium acetobutylicum ATCC 824 glycoside hydrolase from CAZy family GH105. Katherine L. Germane, et al. Acta Crystallogr F Struct Biol Commun. 2015 Aug 1;71(Pt 8):1100-1108. PMC4528949, F1
Pathway figure: General degradation pathway of the pectin backbones of polygalacturonan (PGA) and rhamnogalacturonan-I (RG-I) by bacterial enzymes to obtain monomers for metabolic processes
